L-lysine biosynthesis via DAP pathway in Escherichia coli (strain 55989 / EAEC)

Class: Amino-acid biosynthesis

Sub-pathway: (S)-tetrahydrodipicolinate from L-aspartate
Step 3 of 4: 4-hydroxy-tetrahydrodipicolinate synthase, gene dapA (EC55989_2761), UniProt B7LCL6, EC 4.3.3.7
  L-aspartate 4-semialdehyde + pyruvate = (2S,4S)-4-hydroxy-2,3,4,5-tetrahydrodipicolinate + H2O + H(+) [RHEA:34171]
  Location: Cytoplasm
  Evidence for the pathway: by sequence model
Step 4 of 4: 4-hydroxy-tetrahydrodipicolinate reductase, gene dapB (EC55989_0030), UniProt B7L4F3, EC 1.17.1.8
  (S)-2,3,4,5-tetrahydrodipicolinate + NAD(+) + H2O = (2S,4S)-4-hydroxy-2,3,4,5-tetrahydrodipicolinate + NADH + H(+) [RHEA:35323]
  (S)-2,3,4,5-tetrahydrodipicolinate + NADP(+) + H2O = (2S,4S)-4-hydroxy-2,3,4,5-tetrahydrodipicolinate + NADPH + H(+) [RHEA:35331]
  Location: Cytoplasm
  Function: Catalyzes the conversion of 4-hydroxy-tetrahydrodipicolinate (HTPA) to tetrahydrodipicolinate.
  Evidence for the pathway: by sequence model

Sub-pathway: LL-2,6-diaminopimelate from (S)-tetrahydrodipicolinate (succinylase route)
Step 3 of 3: Succinyl-diaminopimelate desuccinylase, gene dapE (EC55989_2752), UniProt B7LCK7, EC 3.5.1.18
  N-succinyl-(2S,6S)-2,6-diaminopimelate + H2O = (2S,6S)-2,6-diaminopimelate + succinate [RHEA:22608]
  Cofactors: Zn(2+), Co(2+)
  Function: Catalyzes the hydrolysis of N-succinyl-L,L-diaminopimelic acid (SDAP), forming succinate and LL-2,6-diaminopimelate (DAP), an intermediate involved in the bacterial biosynthesis of lysine and meso-diaminopimelic acid, an essential component of bacterial cell walls.
  Evidence for the pathway: by sequence model

Sub-pathway: DL-2,6-diaminopimelate from LL-2,6-diaminopimelate
Step 1 of 1: Diaminopimelate epimerase, gene dapF (EC55989_4283), UniProt B7L969, EC 5.1.1.7
  (2S,6S)-2,6-diaminopimelate = meso-2,6-diaminopimelate [RHEA:15393]
  Location: Cytoplasm
  Evidence for the pathway: by sequence model
